Reaction: flucytosine (MNXM1100916) + H(+) (MNXM1) + H2O (WATER) = 5-fluorouracil (MNXM1368741) + NH4(+) (MNXM729302)
Mass and charge balanced.
Compounds:
- flucytosine (MNXM1100916; chebi:5100), C4H4FN3O, charge 0, SMILES NC1=NC(=O)NC=C1F
- H(+) (MNXM1; mnx:PROTON), H, charge 1, SMILES [H+]
- H2O (WATER; mnx:WATER), H2O, charge 0, SMILES [H]O[H]
- 5-fluorouracil (MNXM1368741; chebi:46345), C4H3FN2O2, charge 0, SMILES O=C1NC=C(F)C(=O)N1
- NH4(+) (MNXM729302; chebi:28938), H4N, charge 1, SMILES [H][N+]([H])([H])[H]

The same reaction in each source database:
- MetaCyc: H+ + 5-fluorocytosine + H2O => 5-fluorouracil + ammonium
- VMH: h + Water + 5-Fluorocytosine => Ammonium + 5-Fluorouracil
- VMH: Water + h + 5-Fluorocytosine => 5-Fluorouracil + Ammonium

Names: cytosine deaminase
EC numbers: 3.5.4.1 (cytosine deaminase)
Source identifiers: MetaCyc RXN-14129, VMH FCSND, VMH FCSNDepp
MetaNetX MNXR196759
